Increased CGRP, neuronal release of CGRP leads to Increased Respiratory irritability and Chronic Cough,
Key event relationship 1587, AOP-Wiki
Upstream event: Increased CGRP, neuronal release of CGRP
Downstream event: Increased Respiratory irritability and Chronic Cough,

Part of:
- Volatile Organic Chemicals Activate TRPA1 Receptor to Induce Sensory Pulmonary Irritation (AOP 196)